Intersection between the Ras and the SUMO pathway in cancer
SUMO wrestling with Ras. Haibo Zhang, et al. Small GTPases. 2016 Apr-Jun;7(2):39-46. PMC4905266, Figure 1

Intersection between the Ras and the SUMO pathway in cancer. Ras can be activated by multiple upstream signaling inputs including receptor tyrosine kinases (RTKs), G protein-coupled receptors (GPCRs), calcium influx (Ca2+) and the T-cell receptor (TCR) complex. Downstream of Ras, several members of MAPK pathway, including MEK kinases and the transcription factors Ets-1 and Elk-1, are SUMOylated. The SUMO pathway consists of a single E1 ligase (SAE1/SAE2 heterodimer), a single E2 ligase (Ubc9) and several E3 proteins. Through the regulation of KRAS-associated SUMOylated proteins (KASPs) such as KAP1, the SUMO pathway plays a supportive role in KRAS-driven transformation. SUMO modification is reversible by sentrin-specific proteases (SENPs).

Text mining of the figure suggests these Homo sapiens genes: GRB2, SAE1, ELK1
